Reaction: 3-hydroxypyruvate + phosphate = 3-phosphooxypyruvate + H2O
Mass and charge balanced.

The same reaction in each source database:
- BiGG: Hydroxypyruvate + Phosphate = 3-Phosphohydroxypyruvate + H2O H2O
- MetaCyc: 3-phosphooxypyruvate + H2O => 3-hydroxypyruvate + phosphate
- Rhea: 3-phosphooxypyruvate + H2O = 3-hydroxypyruvate + phosphate
- ModelSEED: H2O + 3-Phosphonooxypyruvate = Phosphate + Hydroxypyruvate

Names: 3-phosphohydroxypyruvate phosphatase; RXN0-6562.c

Source identifiers: BiGG HPYRP, MetaCyc RXN0-6562, Rhea 35543, ModelSEED rxn26434
MetaNetX MNXR123320
